scopolin
Homo sapiens, Comparative Toxicogenomics Database, MeSH C417572

Interactions in context:
- scopolin binds to and affects the activity of IDE protein (PMID 23146021)
- scopolin binds to and affects the activity of UROD protein (PMID 23209648)
